Pathway: phosphatidylethanolamine biosynthesis
Organism: Xanthomonas citri pv. citri (strain 306)

Class: Phospholipid metabolism

Sub-pathway: phosphatidylethanolamine from CDP-diacylglycerol
Step 2 of 2: Phosphatidylserine decarboxylase proenzyme, gene psd (XAC2728), UniProt Q8PJ17, EC 4.1.1.65
  a 1,2-diacyl-sn-glycero-3-phospho-L-serine + H(+) = a 1,2-diacyl-sn-glycero-3-phosphoethanolamine + CO2 [RHEA:20828]
  Cofactors: pyruvate
  Location: Cell membrane; Peripheral membrane protein
  Evidence for the pathway: by sequence model
